# Familial partial lipodystrophy
Organism: Homo sapiens
Source: DisGeNet, disease

Members (8):
AKT2, CAV1, CIDEC, LIPE, LMNA, PLIN1, PPARG, PPP1R3A